A drug

Properties
Formula: C8551H13244N2300O2698S58
Exact mass: 193175.3647
Mol weight: 193294.32
Type: Peptide Bispecific antibody
Sequence: (A chain) EVQLLESGGG LVQPGGSLRL SCAASGFTFS KYAMAWVRQA PGKGLEWVAS ISTGGVNTYY ADSVKGRFTI SRDNSKNTLY LQMNSLRAED TAVYYCATHT GDYFDYWGQG TMVTVSSAST KGPSVFPLAP SSKSTSGGTA ALGCLVEDYF PEPVTVSWNS GALTSGVHTF PAVLQSSGLY SLSSVVTVPS SSLGTQTYIC NVNHKPSNTK VDEKVEPKSC DGGGGSGGGG SQAVVTQEPS LTVSPGGTVT LTCGSSTGAV TTSNYANWVQ EKPGQAFRGL IGGTNKRAPG TPARFSGSLL GGKAALTLSG AQPEDEAEYY CALWYSNLWV FGGGTKLTVL SSASTKGPSV FPLAPSSKST SGGTAALGCL VKDYFPEPVT VSWNSGALTS GVHTFPAVLQ SSGLYSLSSV VTVPSSSLGT QTYICNVNHK PSNTKVDKKV EPKSCDKTHT CPPCPAPEAA GGPSVFLFPP KPKDTLMISR TPEVTCVVVD VSHEDPEVKF NWYVDGVEVH NAKTKPREEQ YNSTYRVVSV LTVLHQDWLN GKEYKCKVSN KALGAPIEKT ISKAKGQPRE PQVYTLPPCR DELTKNQVSL WCLVKGFYPS DIAVEWESNG QPENNYKTTP PVLDSDGSFF LYSKLTVDKS RWQQGNVFSC SVMHEALHNH YTQKSLSLSP GK (B chain) EVQLLESGGG LVQPGGSLRL SCAASGFTFS KYAMAWVRQA PGKGLEWVAS ISTGGVNTYY ADSVKGRFTI SRDNSKNTLY LQMNSLRAED TAVYYCATHT GDYFDYWGQG TMVTVSSAST KGPSVFPLAP SSKSTSGGTA ALGCLVEDYF PEPVTVSWNS GALTSGVHTF PAVLQSSGLY SLSSVVTVPS SSLGTQTYIC NVNHKPSNTK VDEKVEPKSC DKTHTCPPCP APEAAGGPSV FLFPPKPKDT LMISRTPEVT CVVVDVSHED PEVKFNWYVD GVEVHNAKTK PREEQYNSTY RVVSVLTVLH QDWLNGKEYK CKVSNKALGA PIEKTISKAK GQPREPQVCT LPPSRDELTK NQVSLSCAVK GFYPSDIAVE WESNGQPENN YKTTPPVLDS DGSFFLVSKL TVDKSRWQQG NVFSCSVMHE ALHNHYTQKS LSLSPGK (C chain) EVQLLESGGG LVQPGGSLRL SCAASGFQFS SYAMNWVRQA PGKGLEWVSR IRSKYNNYAT YYADSVKGRF TISRDDSKNT LYLQMNSLRA EDTAVYYCVR HTTFPSSYVS YYGYWGQGTL VTVSSASVAA PSVFIFPPSD EQLKSGTASV VCLLNNFYPR EAKVQWKVDN ALQSGNSQES VTEQDSKDST YSLSSTLTLS KADYEKHKVY ACEVTHQGLS SPVTKSFNRG EC (D chain) EIVLTQSPGT LSLSPGERAT LSCRASQSVS ISGINLMNWY QQKPGQQPKL LIYHASILAS GIPDRFSGSG SGTDFTLTIS RLEPEDFAVY YCQQTRESPL TFGQGTRLEI KRTVAAPSVF IFPPSDRKLK SGTASVVCLL NNFYPREAKV QWKVDNALQS GNSQESVTEQ DSKDSTYSLS STLTLSKADY EKHKVYACEV THQGLSSPVT KSFNRGEC (Disulfide bridge: A22-A96, A144-A200, A220-D218, A253-A321, A369-A425, A445-C232, A451-B226, A454-B229, A486-A546, A579-B34, A592-A650, B22-B96, B144-B200, B220-D'218, B261-B321, B367-B425, C22-C98, C152-C212, D23-D92, D138-D198, D'23-D'92, D'138-D'198)

Efficacy
Antineoplastic

Targets
GPRC5D
CD3E

Pathways of the targets
Hematopoietic cell lineage (hsa04640)
Th1 and Th2 cell differentiation (hsa04658)
Th17 cell differentiation (hsa04659)
T cell receptor signaling pathway (hsa04660)

This drug is Forimtamig (USAN/INN).
KEGG drug D12724

Classification
Target-based classification of drugs > G Protein-coupled receptors > Metabotropic glutamate receptor family > Orphan GPRC5 > GPRC5D
Target-based classification of drugs > Cell surface molecules and ligands > Other cell surface molecules > CD molecules > CD3E

Cross-references
CAS: 2649379-96-2
PubChem: 497621137
